One subsystem of Pseudomonas aeruginosa UCBPP-PA14 (BioModels MODEL2106110001), a genome-scale metabolic model of Pseudomonas aeruginosa UCBPP-PA14: 19 reactions and 44 genes.

- FADH2 + Ubiquinone-8 => FAD + Ubiquinol-8 in the cytosol. succinate dehyrdogenase, encoded by sdhA [PA14_44030] and sdhB [PA14_44020] and sdhC [PA14_44060] and sdhD [PA14_44050]. *JAB 06/27/14 - correct cofactors according to Fuhrer and Sauer; *PY 06/11/14 Changed rightarrow to rightarrow *JAB 04/16/14 - fixed ub8 ref; ASB 03/24/14 - tentative subsystem assignment; JAB 01/31/14 - switched reaction directionality according to MetaCyc, kind of a weird way to incorporate ubiquinone into succinate dehydrogenase
- NADH [cytosol] + 5 H+ [cytosol] + Ubiquinone-8 [cytosol] => NAD [cytosol] + Ubiquinol-8 [cytosol] + 4 H+ [periplasm]. NADH dehydrogenase (ubiquinone-8 & 5 protons) (EC 1.6.5.3), encoded by nuoA [PA14_30020] and nuoB [PA14_30010] and nuoD [PA14_29990] and nuoE [PA14_29980] and nuoF [PA14_29970] and nuoG [PA14_29940] and nuoH [PA14_29930] and nuoI [PA14_29920] and nuoJ [PA14_29900] and nuoK [PA14_29890] and nuoL [PA14_29880] and nuoM [PA14_29860] and nuoN [PA14_29850]. *DDP 05/21/20 - moved extracellular hydrogen to periplasm to resolve ATP synthase loop; *JAB 04/16/14 - fixed ub8 ref; JAB 01/31/14 - switched reaction directionality to match MetaCyc
- NADH [cytosol] + 5 H+ [cytosol] + Ubiquinone-9 [cytosol] => Ubiquinol-9 [cytosol] + NAD [cytosol] + 4 H+ [periplasm]. NADH dehydrogenase (ubiquinone-9 & 5 protons), encoded by nuoA [PA14_30020] and nuoB [PA14_30010] and nuoD [PA14_29990] and nuoE [PA14_29980] and nuoF [PA14_29970] and nuoG [PA14_29940] and nuoH [PA14_29930] and nuoI [PA14_29920] and nuoJ [PA14_29900] and nuoK [PA14_29890] and nuoL [PA14_29880] and nuoM [PA14_29860] and nuoN [PA14_29850]. *DDP 05/21/20 - moved extracellular hydrogen to periplasm to resolve ATP synthase loop; *PY 06/11/14 Changed leqrightarrow to rightarrow *JAB 04/16/14 - ub8gequb9 fix; JAB 01/31/14 - switched reaction directionality to match MetaCyc
- NADH [cytosol] + Ubiquinone-8 [cytosol] + 4.5 H+ [cytosol] => NAD [cytosol] + Ubiquinol-8 [cytosol] + 3.5 H+ [extracellular]. NADH dehydrogenase (ubiquinone-8 & 3.5 protons) (EC 1.6.5.3), encoded by nuoN [PA14_29850] and nuoM [PA14_29860] and nuoL [PA14_29880] and nuoK [PA14_29890] and nuoJ [PA14_29900] and nuoI [PA14_29920] and nuoH [PA14_29930] and nuoG [PA14_29940] and nuoF [PA14_29970] and nuoE [PA14_29980] and nuoD [PA14_29990] and nuoB [PA14_30010] and nuoA [PA14_30020]. *JAB 06/27/14 - not sure why this reaction was included (rxn13726 performs same function), and decimals for 4.5 geq 3.5 nadh geq nad seem to have disappeared, so closing; Changed to irrev Closed in the default model.
- NADH + H+ + Ubiquinone-8 => NAD + Ubiquinol-8 in the cytosol. NADH dehydrogenase (ubiquinone-8 ) (EC 1.6.5.3, 1.6.5.8, 1.6.5.9), encoded by ndh [PA14_58870] or PA14_65760. *PY 06/11/14 Changed rightarrow to rightarrow *JAB 04/16/14 - fixed ub8 ref; JAB 01/31/14 - switched reaction directionality to match MetaCyc
- NADH + H+ + Ubiquinone-9 => Ubiquinol-9 + NAD in the cytosol. NADH dehydrogenase (ubiquinone-9 ) (EC 1.6.5.3, 1.6.5.8, 1.6.5.9), encoded by ndh [PA14_58870] or PA14_65760. *PY 06/11/14 Changed rightarrow to rightarrow *JAB 04/16/14 - ub8gequb9 fix; JAB 01/31/14 - switched reaction directionality to match MetaCyc
- NADPH + Q <=> NADP + semiquinone-8 in the cytosol. quinone oxidoreductase, encoded by qor [PA14_00250].
- NADP + H+ + ferrodoxin (reduced form 4:2) <=> NADPH + ferrodoxin (oxidized form 4:2) in the cytosol. ferredoxin-NADP reductase (EC 1.18.1.2), encoded by fpr [PA14_20140].
- NADPH + H+ + Ubiquinone-8 => NADP + Ubiquinol-8 in the cytosol. NADPH Quinone Reductase (Ubiquinone-8) (EC 1.6.5.2, 1.6.99.6), encoded by PA14_65760. *PY 06/11/14 Changed rightarrow to rightarrow *JAB 04/16/14 - fixed ub8 ref; ASB 03/25/14 - tentative subsystem assignment; JAB 01/31/14 - switched reaction directionality to match MetaCyc
- NADPH + H+ + Ubiquinone-9 => Ubiquinol-9 + NADP in the cytosol. NADPH quinone oxidoreductase (EC 1.6.5.2), encoded by PA14_48440 or PA14_51990 or PA14_65760. *DDP 2/17/20 - replaced rJB00265 with seed rxn36840. Same reaction. Updated GPR to include PA14_48440 and PA14_51990 associated with EC. *PY 06/11/14 Changed rightarrow to rightarrow *JAB 04/16/14 - ub8gequb9 fix; ASB 03/25/14 - tentative subsystem assignment; JAB 01/31/14 - switched reaction directionality to match MetaCyc
- 0.5 O2 [cytosol] + 2.5 H+ [cytosol] + Ubiquinol-8 [cytosol] => H2O [cytosol] + 2.5 H+ [extracellular] + Ubiquinone-8 [cytosol]. cytochrome oxidase bo3 (ubiquinol-8: 2.5 protons), encoded by cyoA [PA14_47210] and cyoB [PA14_47190] and cyoC [PA14_47180] and cyoD [PA14_47160] and cyoE [PA14_47150]. *PY 06/11/14 Changed rightarrow to rightarrow *JAB 04/16/14 - fixed ub8 ref;
- Ubiquinol-9 [cytosol] + 0.5 O2 [cytosol] + 2.5 H+ [cytosol] => H2O [cytosol] + 2.5 H+ [extracellular] + Ubiquinone-9 [cytosol]. cytochrome oxidase bo3 (ubiquinol-9: 2.5 protons), encoded by cyoA [PA14_47210] and cyoB [PA14_47190] and cyoC [PA14_47180] and cyoD [PA14_47160] and cyoE [PA14_47150]. *PY 06/11/14 Changed rightarrow to rightarrow *JAB 04/16/14 - ub8gequb9 fix;
- Glycerol-3-phosphate + Ubiquinone-8 => Glycerone-phosphate + Ubiquinol-8 in the cytosol. glycerol-3-phosphate dehydrogenase (ubiquinone-8) (EC 1.1.5.3), encoded by glpD2 [PA14_24950] or glpD [PA14_17930]. *PY 06/11/14 Changed rightarrow to rightarrow *JAB 04/16/14 - fixed ub8 ref, changed reaction direction based on MetaCyc
- Glycerol-3-phosphate + Ubiquinone-9 => Ubiquinol-9 + Glycerone-phosphate in the cytosol. glycerol-3-phosphate dehydrogenase (ubiquinone-9) (EC 1.1.5.3), encoded by glpD2 [PA14_24950] or glpD [PA14_17930]. *DDP 2/17/20 - replaced rJB00260 with seed rxn37440. Same reaction *PY 06/11/14 Changed rightarrow to rightarrow *JAB 04/16/14 - ub8gequb9 fix, changed reaction direction based on MetaCyc
- ADP [cytosol] + Phosphate [cytosol] + 4 H+ [periplasm] <=> H2O [cytosol] + ATP [cytosol] + 3 H+ [cytosol]. ATP synthase (four protons for one ATP) (EC 3.6.3.14), encoded by atpA [PA14_73260] and atpB [PA14_73310] and atpC [PA14_73230] and atpD [PA14_73240] and atpE [PA14_73300] and atpF [PA14_73290] and atpG [PA14_73250] and atpH [PA14_73280] and atpI [PA14_73320]. *DDP 05/21/20 - moved extracellular hydrogen to periplasm to resolve ATP synthase loop; *JAB 02/19/14 - removed PA1104 or PA1697 isozymes from ATP synthase operon
- H2O + PPi => 2 Phosphate + H+ in the cytosol. Inorganic diphosphatase (EC 3.6.1.1), encoded by ppa [PA14_11690]. *PY 06/11/14 Changed number of H+ in products from 2 to 1 to fix mass imbalance.
- 2 H+ [cytosol] + 2 Cytochrome c3+ [cytosol] + Ubiquinol-8 [cytosol] <=> 2 Cytochrome c2+ [cytosol] + Ubiquinone-8 [cytosol] + 4 H+ [periplasm]. cytochrome-c reductase (ubiquinone) (EC 1.10.2.2), encoded by PA14_57570 and PA14_57560 and PA14_57540. *DDP 05/21/20 - moved extracellular hydrogen to periplasm to resolve ATP synthase loop; *JAB 04/16/14 - fixed ub8 ref;
- Ubiquinol-9 [cytosol] + 2 H+ [cytosol] + 2 Cytochrome c3+ [cytosol] <=> 2 Cytochrome c2+ [cytosol] + Ubiquinone-9 [cytosol] + 4 H+ [periplasm]. cytochrome-c reductase (ubiquinone) (EC 1.10.2.2), encoded by PA14_57570 and PA14_57560 and PA14_57540. *DDP 05/21/20 - moved extracellular hydrogen to periplasm to resolve ATP synthase loop; *JAB 04/16/14 - ub8gequb9 fix;
- H2O2 + 2 H+ + 2 Cytochrome c2+ <=> 2 H2O + 2 Cytochrome c3+ in the cytosol. Ferrocytochrome-c:hydrogen-peroxide oxidoreductase (EC 1.11.1.5), encoded by ccpR [PA14_60700].

Genes: sdhA, sdhB, sdhC, sdhD, nuoA, nuoB, nuoD, nuoE, nuoF, nuoG, nuoH, nuoI, nuoJ, nuoK, nuoL, nuoM, nuoN, ndh, PA14_65760, qor, fpr, PA14_48440, PA14_51990, cyoA, cyoB, cyoC, cyoD, cyoE, glpD2, glpD, PA14_57570, PA14_57560, PA14_57540, atpA, atpB, atpC, atpD, atpE, atpF, atpG, atpH, atpI, ppa, ccpR

Subsystem: Oxidative phosphorylation